Candidate Homo sapiens genes, from OCR of the figure and alias matching: SIRT1, NAMPT, NMNAT1

Caption: NAD biosynthesis from nicotinamide in mammals. Nicotinamide (Nic) is the main precursor for mammalian NAD biosynthesis, and nicotinamide phosphoribosyltransferase (NAMPT) catalyzes the rate-limiting step in this pathway, producing nicotinamide mononucleotide (NMN) from nicotinamide and 5′-phosphoribosyl-1-pyrophosphate (PRPP). Then, nicotinamide/nicotinic acid mononucleotide adenylyltransferase (NMNAT) completes the conversion of NMN and ATP to NAD. Other pathways from nicotinic acid, tryptophan, and nicotinamide riboside are not shown. SIRT1 and other sirtuins use NAD for their functions and produce nicotinamide and O-acetyl-ADP-ribose. Other NAD-consuming enzymes are not shown in this figure.
Paper: “Clocks” in the NAD World: NAD as a Metabolic Oscillator for the Regulation of Metabolism and Aging. Shin-ichiro Imai. Biochim Biophys Acta. ;1804(8):1584-1590. PMC2886185, F2
Pathway figure: NAD biosynthesis from nicotinamide in mammals
